very long chain fatty acid biosynthesis I
GO-CAM causal activity model. Organism: Saccharomyces cerevisiae S288C.

Activities:
1. fatty acid elongase activity, enabled by ELO2 [GO_REF:0000123]
   long-chain fatty acyl-CoA + malonyl-CoA(5-) => 3-oxo-fatty acyl-CoA + carbon dioxide + coenzyme A(4-) [GO_REF:0000123]
   occurs in: cytosol [GO_REF:0000123]
   part of: very long-chain fatty acid biosynthetic process [GO_REF:0000123]
   provides input for step 2 (IFA38 acetoacetyl-CoA reductase activity) [GO_REF:0000123]
2. acetoacetyl-CoA reductase activity, enabled by IFA38 [GO_REF:0000123]
   hydron + 3-oxo-fatty acyl-CoA + NADPH(4-) => NADP(3-) + 3-hydroxyacyl-CoA [GO_REF:0000123]
   occurs in: cytosol [GO_REF:0000123]
   part of: very long-chain fatty acid biosynthetic process [GO_REF:0000123]
   provides input for step 3 (PHS1 enoyl-CoA hydratase activity) [GO_REF:0000123]
3. enoyl-CoA hydratase activity, enabled by PHS1 [GO_REF:0000123]
   3-hydroxyacyl-CoA => water + trans-2-enoyl-CoA [GO_REF:0000123]
   occurs in: cytosol [GO_REF:0000123]
   part of: very long-chain fatty acid biosynthetic process [GO_REF:0000123]
   provides input for step 4 (TSC13 very-long-chain enoyl-CoA reductase activity) [GO_REF:0000123]
4. very-long-chain enoyl-CoA reductase activity, enabled by TSC13 [GO_REF:0000123]
   unnamed entity + hydron + NADPH(4-) => long-chain fatty acyl-CoA + NADP(3-) [GO_REF:0000123]
   occurs in: cytosol [GO_REF:0000123]
   part of: very long-chain fatty acid biosynthetic process [GO_REF:0000123]
5. fatty acid elongase activity, enabled by ELO3 [GO_REF:0000123]
   long-chain fatty acyl-CoA + malonyl-CoA(5-) => 3-oxo-fatty acyl-CoA + carbon dioxide + coenzyme A(4-) [GO_REF:0000123]
   occurs in: cytosol [GO_REF:0000123]
   part of: very long-chain fatty acid biosynthetic process
   provides input for step 2 (IFA38 acetoacetyl-CoA reductase activity) [GO_REF:0000123]

Gene products: ELO2, ELO3, IFA38, PHS1, TSC13